Type: peptide

Targets:
1. V1A receptor [AVPR1A] (agonist, full agonist; pKi 7.6-8.0; human; PMID 9322919, 12446593)
2. V1B receptor [AVPR1B] (agonist, full agonist; pKi 7.6-9.0; human; PMID 9322919, 12446593)
3. V2 receptor [AVPR2] (agonist, full agonist; pKi 8.6-9.1; human; PMID 9322919, 12446593)

Ligand: dVDAVP